Dieldrin
Lucilia cuprina, Comparative Toxicogenomics Database, MeSH D004026

Interactions in context:
- RDL gene mutant form results in decreased susceptibility to Dieldrin (PMID 10021773)
- RDL gene polymorphism affects the susceptibility to Dieldrin (PMID 6536262)
